MNXR169408: reaction in the MetaNetX namespace

Reaction: reduced [NADPH--hemoprotein reductase] (MNXM1090405) + (5Z,8Z,11Z,14Z)-eicosatetraenoate (MNXM1107770) + O2 (MNXM735438) = oxidized [NADPH--hemoprotein reductase] (MNXM1090406) + (14R,15S)-epoxy-(5Z,8Z,11Z)-eicosatrienoate (MNXM162443) + H2O (WATER)
Not balanced or not checked.
Compounds:
- reduced [NADPH--hemoprotein reductase] (MNXM1090405; rheaG:11964)
- (5Z,8Z,11Z,14Z)-eicosatetraenoate (MNXM1107770; chebi:32395), C20H31O2, charge -1, SMILES CCCCC/C=C\C/C=C\C/C=C\C/C=C\CCCC(=O)[O-]
- O2 (MNXM735438; chebi:15379), O2, charge 0, SMILES O=O
- oxidized [NADPH--hemoprotein reductase] (MNXM1090406; rheaG:11965)
- (14R,15S)-epoxy-(5Z,8Z,11Z)-eicosatrienoate (MNXM162443; chebi:131965), C20H31O3, charge -1, SMILES CCCCC[C@@H]1O[C@@H]1C/C=C\C/C=C\C/C=C\CCCC(=O)[O-]
- H2O (WATER; mnx:WATER), H2O, charge 0, SMILES [H]O[H]

The same reaction in each source database:
- Rhea 49860: (5Z,8Z,11Z,14Z)-eicosatetraenoate + reduced [NADPH--hemoprotein reductase] + O2 = (14R,15S)-epoxy-(5Z,8Z,11Z)-eicosatrienoate + oxidized [NADPH--hemoprotein reductase] + H2O + H(+)
